Pathway figure: Relevant pathways and their targeted inhibitors (in red) for the EC
Paper: Defining the Role of Oral Pathway Inhibitors as Targeted Therapeutics in Arteriovenous Malformation Care. Ann Mansur, et al. Biomedicines. 2024 Jun;12(6). PMC11201820, F1
Candidate Homo sapiens genes, from OCR of the figure and alias matching: ANGPT1, ENG, VEGFA, EGF, EGFR, PTEN, MTOR

Caption: Schematic of relevant pathways and their targeted inhibitors (in red) for the EC. Stimuli trigger VEGFA to bind and autophosphorylate VEGFR2, triggering both the PI3k/AKT/mTOR and RAS/RAF/ERK pathways. Patients with HHT have germline mutations in the TGFB pathway that result in ALK1 activation by BMP9 and 10 ligands, which can trigger the TGFB canonical (SMAD 1/5/8) and non-canonical pathways (PI3K/AKT/mTOR). Patients with capillary malformation AVM syndrome harbour germline mutations in RASA1 and EPHB4, leading to the KRAS signaling pathway. Patients with sporadic AVMs harbour mostly KRAS mutations, alongside BRAF, MAP2K1, and RIT1. Activation of these pathways results in the expression of proteins important in angiogenesis, vascular migration, and maturity
